Micu1 (MGI:MGI:2384909)
GO-CAM causal activity model. Organism: Mus musculus.

Other statements:
- Micu1 (located in mitochondrion) [PMID 18614015]